Left side:
- ADP [ADP(3−)]: CHEBI:456216; formula C10H12N5O10P2, charge -3; SMILES Nc1ncnc2c1ncn2[C@@H]1O[C@H](COP(=O)([O-])OP(=O)([O-])[O-])[C@@H](O)[C@H]1O
- ATP [ATP(4−)]: CHEBI:30616; formula C10H12N5O13P3, charge -4; SMILES Nc1ncnc2c1ncn2[C@@H]1O[C@H](COP(=O)([O-])OP(=O)([O-])OP(=O)([O-])[O-])[C@@H](O)[C@H]1O
Right side:
- ADP [ADP(3−)]: CHEBI:456216; formula C10H12N5O10P2, charge -3; SMILES Nc1ncnc2c1ncn2[C@@H]1O[C@H](COP(=O)([O-])OP(=O)([O-])[O-])[C@@H](O)[C@H]1O
- ATP [ATP(4−)]: CHEBI:30616; formula C10H12N5O13P3, charge -4; SMILES Nc1ncnc2c1ncn2[C@@H]1O[C@H](COP(=O)([O-])OP(=O)([O-])OP(=O)([O-])[O-])[C@@H](O)[C@H]1O
Reaction SMILES (left to right): NC1=NC=NC2=C1N=CN2[C@@H]1O[C@H](COP(=O)([O-])OP(=O)([O-])[O-])[C@@H](O)[C@H]1O.NC1=NC=NC2=C1N=CN2[C@@H]1O[C@H](COP(=O)([O-])OP(=O)([O-])OP(=O)([O-])[O-])[C@@H](O)[C@H]1O>>NC1=NC=NC2=C1N=CN2[C@@H]1O[C@H](COP(=O)([O-])OP(=O)([O-])[O-])[C@@H](O)[C@H]1O.NC1=NC=NC2=C1N=CN2[C@@H]1O[C@H](COP(=O)([O-])OP(=O)([O-])OP(=O)([O-])[O-])[C@@H](O)[C@H]1O
Status: approved, chemically balanced.

Enzymes curated in Swiss-Prot (26 proteins, 20 organisms):
- Bos taurus (Bovine): NME1, Nucleoside diphosphate kinase A (P52175; physiological direction left-to-right; experimental; PMID:9760230); NME2, Nucleoside diphosphate kinase B (Q3T0Q4; physiological direction left-to-right; by similarity)
- Mus musculus (Mouse): Nme1, Nucleoside diphosphate kinase A (P15532; physiological direction left-to-right; experimental; PMID:37672589); Nme2, Nucleoside diphosphate kinase B (Q01768; physiological direction left-to-right; by similarity)
- Rattus norvegicus (Rat): Nme2, Nucleoside diphosphate kinase B (P19804; physiological direction left-to-right; experimental; PMID:2832402); Nme1, Nucleoside diphosphate kinase A (Q05982; physiological direction left-to-right; experimental; PMID:7665595)
- Canis lupus familiaris (Dog) (Canis familiaris): NME2, Nucleoside diphosphate kinase B (Q50KA8; physiological direction left-to-right; by similarity); NME1, Nucleoside diphosphate kinase A (Q50KA9; physiological direction left-to-right; by similarity)
- Homo sapiens (Human): NME1, Nucleoside diphosphate kinase A (P15531; physiological direction left-to-right; by similarity); NME2, Nucleoside diphosphate kinase B (P22392; physiological direction left-to-right; by similarity)
- Macruronus magellanicus (Patagonian grenadier) (Macruronus novaezelandiae magellanicus): nme2, Nucleoside diphosphate kinase B (P85292; physiological direction left-to-right; by similarity)
- Macruronus novaezelandiae (Blue grenadier) (Macruronus novaezelandiae novaezelandiae): nme2, Nucleoside diphosphate kinase B (P85291; physiological direction left-to-right; by similarity)
- Merluccius australis australis (Austral hake): nme2, Nucleoside diphosphate kinase B (P85288; physiological direction left-to-right; by similarity)
- Merluccius bilinearis (Silver hake): nme2, Nucleoside diphosphate kinase B (P85290; physiological direction left-to-right; by similarity)
- Merluccius capensis (Shallow-water Cape hake) (Gadus merluccius): nme2, Nucleoside diphosphate kinase B (P85281; physiological direction left-to-right; by similarity)
- Merluccius gayi (South Pacific hake) (Merluccius gayi peruanus): nme2, Nucleoside diphosphate kinase B (P85286; physiological direction left-to-right; by similarity)
- Merluccius hubbsi (Argentine hake) (Merluccius gayi hubbsi): nme2, Nucleoside diphosphate kinase B (P85285; physiological direction left-to-right; by similarity)
- Merluccius merluccius (European hake): nme2, Nucleoside diphosphate kinase B (P85280; physiological direction left-to-right; by similarity)
- Merluccius paradoxus (Deep-water Cape hake) (Merluccius capensis paradoxus): nme2, Nucleoside diphosphate kinase B (P85284; physiological direction left-to-right; by similarity)
- Merluccius polli (Benguela hake) (Merluccius cadenati): nme2, Nucleoside diphosphate kinase B (P85283; physiological direction left-to-right; by similarity)
- Merluccius polylepis (Southern hake) (Merluccius australis polylepis): nme2, Nucleoside diphosphate kinase B (P85287; physiological direction left-to-right; by similarity)
- Merluccius productus (North Pacific hake) (Merlangus productus): nme2, Nucleoside diphosphate kinase B (P85289; physiological direction left-to-right; by similarity)
- Merluccius senegalensis (Senegalese hake) (Merluccius merluccius senegalensis): nme2, Nucleoside diphosphate kinase B (P85282; physiological direction left-to-right; by similarity)
- Pongo abelii (Sumatran orangutan) (Pongo pygmaeus abelii): NME1, Nucleoside diphosphate kinase A (Q5RC56; physiological direction left-to-right; by similarity); NME2, Nucleoside diphosphate kinase B (Q5RFH3; physiological direction left-to-right; by similarity)
- Sus scrofa (Pig): NME2, Nucleoside diphosphate kinase B (Q2EN76; physiological direction left-to-right; by similarity)

Literature: PMID:7665595

These participants make up RHEA:84315: ADP + ATP = ADP + ATP
Cross-references: KEGG R00124
Specific form of: a ribonucleoside 5'-diphosphate + ATP = a ribonucleoside 5'-triphosphate + ADP (RHEA:18113)
